References for The Resistance to Homoserine/Threonine (RhtB) Family (TC 2.A.76)
============================================================

Aleshin, V.V., N.P. Zakataeva, and V.A. Livshits. (1999). A new family of amino acid efflux proteins. Trends Biochem. Sci. 24: 133-135.
Braun, S.D., J. Hofmann, A. Wensing, M.S. Ullrich, H. Weingart, B. Völksch, and D. Spiteller. (2010). Identification of the biosynthetic gene cluster for 3-methylarginine, a toxin produced by Pseudomonas syringae pv. syringae 22d/93. Appl. Environ. Microbiol. 76: 2500-2508.
Franke, I., A. Resch, T. Dassler, T. Maier, and A. Bock. (2003). YfiK from Escherichia coli promotes export of O-acetylserine and cysteine. J. Bacteriol. 185: 1161-1166.
Franke, S., G. Grass, C. Rensing, and D.H. Nies. (2003). Molecular analysis of the copper-transporting efflux system CusCFBA of Escherichia coli. J. Bacteriol. 185: 3804-3812.
Hori, H., H. Yoneyama, R. Tobe, T. Ando, E. Isogai, and R. Katsumata. (2011). Inducible L-alanine exporter encoded by the novel gene ygaW (alaE) in Escherichia coli. Appl. Environ. Microbiol. 77: 4027-4034.
Kutukova, E.A., N.P. Zakataeva, and V.A. Livshits. (2005). [Expression of the genes encoding RhtB family proteins depends on global regulator Lrp]. Mol Biol (Mosk) 39: 374-378.
Kutukova, E.A., V.A. Livshits, I.P. Altman, L.R. Ptitsyn, M.H. Zyiatdinov, I.L. Tokmakova, and N.P. Zakataeva. (2005). The yeaS (leuE) gene of Escherichia coli encodes an exporter of leucine, and the Lrp protein regulates its expression. FEBS Lett. 579: 4629-4634.
Shimada, T., K. Tanaka, and A. Ishihama. (2016). Transcription factor DecR (YbaO) controls detoxification of L-cysteine in Escherichia coli. Microbiology 162: 1698-1707.
Ullrich, M. and C.L. Bender. (1994). The biosynthetic gene cluster for coronamic acid, an ethylcyclopropyl amino acid, contains genes homologous to amino acid-activating enzymes and thioesterases. J. Bacteriol. 176: 7574-7586.
Vicente, C.M., J. Santos-Aberturas, S.M. Guerra, T.D. Payero, J.F. Martín, and J.F. Aparicio. (2009). PimT, an amino acid exporter controls polyene production via secretion of the quorum sensing pimaricin-inducer PI-factor in Streptomyces natalensis. Microb Cell Fact 8: 33.
Vrljic, M., J. Garg, A. Bellman, S. Wachi, R. Freudl, M.J. Malecki, H. Sahm, V.J. Kozina, L. Eggeling, and M.H. Saier, Jr. (1999). The LysE superfamily: topology of the lysine exporter LysE of Corynebacterium glutamicum, a paradigm for a novel superfamily of transmembrane solute translocators. J. Mol. Microbiol. Biotechnol. 1: 327-336.
Zakataeva, N.P., V.V. Aleshin, I.L. Tokmakova, P.V. Troshin, and V.A. Livshits. (1999). The novel transmembrane Escherichia coli proteins involved in the amino acid efflux. FEBS Lett. 452: 228-232.